Lipid IV(A) biosynthesis in Campylobacter jejuni subsp. jejuni serotype O:23/36 (strain 81-176)

Class: Glycolipid biosynthesis

Sub-pathway: lipid IV(A) from (3R)-3-hydroxytetradecanoyl-[acyl-carrier-protein] and UDP-N-acetyl-alpha-D-glucosamine
Step 1 of 6: Acyl-[acyl-carrier-protein]--UDP-N-acetylglucosamine O-acyltransferase, gene lpxA (CJJ81176_0301), UniProt A1VXZ8, EC 2.3.1.129
  a (3R)-hydroxyacyl-[ACP] + UDP-N-acetyl-alpha-D-glucosamine = a UDP-3-O-[(3R)-3-hydroxyacyl]-N-acetyl-alpha-D-glucosamine + holo-[ACP] [RHEA:67812]
  Location: Cytoplasm
  Evidence for the pathway: by sequence model
Step 2 of 6: UDP-3-O-acyl-N-acetylglucosamine deacetylase, gene lpxC (CJJ81176_0167), UniProt A1VXL5, EC 3.5.1.108
  a UDP-3-O-[(3R)-3-hydroxyacyl]-N-acetyl-alpha-D-glucosamine + H2O = a UDP-3-O-[(3R)-3-hydroxyacyl]-alpha-D-glucosamine + acetate [RHEA:67816]
  Cofactors: Zn(2+)
  Evidence for the pathway: by sequence model
Step 6 of 6: Tetraacyldisaccharide 4'-kinase, gene lpxK (CJJ81176_0832), UniProt A1VZF9, EC 2.7.1.130
  a lipid A disaccharide + ATP = a lipid IVA + ADP + H(+) [RHEA:67840]
  Function: Transfers the gamma-phosphate of ATP to the 4'-position of a tetraacyldisaccharide 1-phosphate intermediate (termed DS-1-P) to form tetraacyldisaccharide 1,4'-bis-phosphate (lipid IVA).
  Evidence for the pathway: by sequence model
